NADP biosynthesis

Organisms with evidence: Homo sapiens, Escherichia coli str. K-12 substr. MG1655, Saccharomyces cerevisiae, Arabidopsis thaliana
Source: MetaCyc

Identifier: PWY-8148
Pathway class: NAD Metabolism
Linked pathways: NAD+ -> NAD Biosynthesis
Expected taxonomic range: Eukaryota; Bacteria; Archaea

Reactions in order:
1. NAD+ + ATP => H+ + NADP+ + ADP (EC 2.7.1.M29, 2.7.1.23; NAD-KIN-RXN)
   enzyme: NAD kinase [Homo sapiens], encoded by NADK (O95544); located in cytosol
   enzyme: NAD kinase [Escherichia coli], encoded by nadK (b2615); cofactors: Mg2+; inhibited by NADPH (allosteric), NADH (allosteric); located in cytosol
   enzyme: NAD kinase, gene not recorded (protein NADK1 subunit)
   enzyme: NAD(+) kinase [Saccharomyces cerevisiae], encoded by YEF1 (YEL041W); activated by Ca2+, Co2+, Mn2+, Mg2+; inhibited by mercuric chloride, Zn2+, Li+, Fe2+, Cu2+, Na+
   enzyme: NAD(+) kinase [Saccharomyces cerevisiae], encoded by UTR1 (YJR049C); activated by Mn2+, Zn2+, Mg2+; inhibited by mercuric chloride, NADPH, p-chloromercuribenzoate
   enzyme: NAD(+) kinase [Saccharomyces cerevisiae], encoded by POS5 (YPL188W)
   enzyme: NAD kinase, gene not recorded; inhibited by trifluoperazine, EDTA
   enzyme: NAD kinase [Arabidopsis thaliana], encoded by NADK1, NADK2

Genes (7): NADK, nadK, YEF1, UTR1, POS5, NADK1, NADK2
